cinnamoyl-CoA biosynthesis

Organism: Arabidopsis thaliana
Source: AraCyc PMN 17

Identifier: PWY-6457
Pathway class: Aromatic Compound Biosynthesis; Cinnamate Biosynthesis
Linked pathways: (E)-cinnamoyl-CoA -> benzoyl-CoA biosynthesis; salicylate -> volatile benzenoid biosynthesis I (ester formation); benzoyl-CoA -> volatile benzenoid biosynthesis I (ester formation)
References: PMID 12502351, 12082112, 12511484, 19896942, 14458851, 17612622, 16456646

Summary:
General Background Cinnamoyl-CoA and the closely related compound, (E)-4-coumaroyl-CoA are important precursors to a number of compound classes, including phenylpropanoids, flavonoids, and volatile benzenoids in plants and polyketides in plants and bacteria [PMID 12502351, 19258320]. Members of these classes can play many roles, for instance as defense, signaling, pigment, and aroma compounds. About This Pathway Both cinnamoyl-CoA and (E)-4-coumaroyl-CoA are derived from cinnamate produced from L-phenylalanine by the activity of a phenylalanine ammonia lysase (PAL). Their only structural difference is the presence of a hydroxyl group in the 4-position on the benzene ring. If the hydroxyl group is added directly to cinnamate, then (E)-4-coumaroyl-CoA can be made without a cinnamoyl-CoA intermediate (see phenylpropanoid biosynthesis, initial reactions and phenylpropanoid biosynthesis). However, as shown in this pathway, cinnamate can be also be a direct substrate for a CoA ligase. In some cases, the cinnamoyl-CoA generated by this enzyme may be used directly in secondary metabolic pathways (e.g. benzoate biosynthesis I (CoA-dependent, β-oxidative), pinobanksin biosynthesis), however, it may also be used to produce (E)-4-coumaroyl-CoA through a late hydroxylation (e.g. curcuminoid biosynthesis). Although PAL has been well-characterized in plants since its initial discovery in 1961 [PMID 14458851], it wasn't until much later than an enzyme believed to be responsible for catalyzing the second step in this pathway was first identified in bacteria [PMID 12502351]. In plants, the first step in this pathway is often rate limiting, for example, in the production of flavonoids. Therefore, expression levels and activity levels of PAL are often highly regulated and changes are induced by different stresses (rev. in [PMID 17612622], ex. in [PMID 16456646]).

Steps:
1. L-phenylalanine => trans-cinnamate + ammonium (EC 4.3.1.25, 4.3.1.24; PHENYLALANINE-AMMONIA-LYASE-RXN)
   enzyme: phenylalanine/tyrosine ammonia-lyase, encoded by AT3G10340, AT3G61870
   enzyme: phenylalanine ammonia lyase, encoded by PAL1 (AT2G37040); evidence: PMID 7888622
   enzyme: phenylalanine ammonia-lyase, encoded by PAL2 (AT3G53260), PAL3 (AT5G04230)
2. trans-cinnamate + coenzyme A + ATP => (E)-cinnamoyl-CoA + AMP + pyrophosphate (EC 6.2.1; RXN-2001)
   no enzyme is linked to this step in the database

Genes (13): PAL4, PAL1, PAL2, PAL3, AT3G61870, AT1G21530, AT1G76290, AT2G17650, AAE2, AT5G16340, AAE5, AT1G21540, AT1G75960
